Emerging Roles of lncRNAs Regulating RNA-Mediated Type-I Interferon Signaling Pathway
Emerging Roles of lncRNAs Regulating RNA-Mediated Type-I Interferon Signaling Pathway. Xiaoxin Ji, et al. Front Immunol. 2022;13:811122. PMC8914027, F4

LncRNAs regulate TLR-mediated IFN signaling. LncRNA ALVE1-AS1 enhances TLR3-mediated IFN signaling. LncRNA-155 targets PTP1B. LncRNA-PART1 negatively affects TLR-mediated IFN signaling. “U” represents ubiquitination modification. Five-sided star represents phosphorylation modification. LncRNA in blue represents negative regulators; lncRNA in red is positive regulators for IFN signaling.

Automatic matches of the figure's words to Homo sapiens gene names (unchecked): TLR3, MYD88, TBK1, TRAF3, TRAF6
Automatic matches of the figure's words to Mus musculus gene names (unchecked): Tlr3, Myd88, Tbk1, Traf3, Traf6
